# BCKDHA, branched chain keto acid dehydrogenase E1, alpha polypeptide (Macaca mulatta)

Lipid-related gene in the LIPID MAPS Proteome Database (LMP013885). Gene ID 704978.

Alternate names: branched chain keto acid dehydrogenase E1, alpha polypeptide;
Map Location: chromosome:19